PDE3A-TRIM13 complex
Homo sapiens, CORUM

PDE3A plays an important role in the regulation of cyclic adenosine monophosphate (cAMP)-mediated intracellular signaling in cardiac myocytes and platelets. PDE3A hydrolyzes cAMP, which results in a decrease in intracellular cAMP levels and leads to platelet activation (PMID: 33249558). PDE3A was found to interact with TRIM13 (PMID: 33961781). TRIM13, a member of the TRIM family, is a RING domain containing E3 ubiquitin ligase which plays critical roles in diverse cellular processes including cell death, cancer and antiviral immunity (PMID: 31762344).

Functions: 3',5'-cGMP-inhibited cyclic-nucleotide phosphodiesterase activity; ubiquitin protein ligase binding
Drugs: PDE3A activity is inhibited by cilostazol in a dose-dependent manner (PMID: 33249558). The activities of PDE1C, 3A, and 3B were directly inhibited by amlexanox (PMID: 32504661).
Cell line: HEK293 cells
Purification: far western blotting; mass spectrometry studies of complexes; flag tag
Reference: PMID 33961781

Subunits (2):
- PDE3A (phosphodiesterase 3A): cGMP-inhibited 3',5'-cyclic phosphodiesterase 3A
- TRIM13 (tripartite motif containing 13): E3 ubiquitin-protein ligase TRIM13
